Pathway figure: Representation of the transduction pathway involved in Cd signaling
Paper: Regulatory networks of cadmium stress in plants. Giovanni DalCorso, et al. Plant Signal Behav. 2010 Jun;5(6):663-667. PMC3001555, Figure 1
Possible Homo sapiens genes, matched automatically to the figure's text: TF, CD2, PC

Caption: Representation of the transduction pathway involved in Cd signaling. (A) Once entered the plant cell Cd induces ROS, responsible for the activation of MAPK kinase cascade. This, together with the activation of Ca-calmodulin system and stress-related hormones, converge regulating transcription factors in the nucleus. (B) In turn, transcription factors induce expression of Cd-detoxification responsible genes. JA (jasmonic acid); SA (salicylic acid); ROS (reactive oxygen species); MAK (mitogen-activated protein kinase); TF (transcription factor); PC (phytochelatin); PCS (phytochelatin synthetase); MT (metallothionein).
